Luteolin
Chlorocebus aethiops, Comparative Toxicogenomics Database, MeSH D047311

Effects on cell and tissue processes:
- Luteolin inhibits the reaction [Shiga Toxin 1 results in decreased cellular metabolic process], in Vero Cells (PMID 36535555)
- Luteolin inhibits the reaction [Shiga Toxin 2 results in decreased cellular metabolic process], in Vero Cells (PMID 36535555)
